Organism: Brucella abortus (strain 2308)

Sub-pathway: N-acetyl-alpha-D-glucosamine 1-phosphate from alpha-D-glucosamine 6-phosphate (route II)
Step 2 of 2: Bifunctional protein GlmU, gene glmU (BAB2_0657), UniProt Q2YKK2, EC 2.7.7.23, 2.3.1.157
  alpha-D-glucosamine 1-phosphate + acetyl-CoA = N-acetyl-alpha-D-glucosamine 1-phosphate + CoA + H(+) [RHEA:13725]
  N-acetyl-alpha-D-glucosamine 1-phosphate + UTP + H(+) = UDP-N-acetyl-alpha-D-glucosamine + diphosphate [RHEA:13509]
  Cofactors: Mg(2+)
  Location: Cytoplasm
  Evidence for the pathway: by sequence model

Sub-pathway: UDP-N-acetyl-alpha-D-glucosamine from N-acetyl-alpha-D-glucosamine 1-phosphate
Step 1 of 1: Bifunctional protein GlmU, gene glmU (BAB2_0657), UniProt Q2YKK2, EC 2.7.7.23, 2.3.1.157
  alpha-D-glucosamine 1-phosphate + acetyl-CoA = N-acetyl-alpha-D-glucosamine 1-phosphate + CoA + H(+) [RHEA:13725]
  N-acetyl-alpha-D-glucosamine 1-phosphate + UTP + H(+) = UDP-N-acetyl-alpha-D-glucosamine + diphosphate [RHEA:13509]
  Cofactors: Mg(2+)
  Location: Cytoplasm
  Evidence for the pathway: by sequence model

Pathway: UDP-N-acetyl-alpha-D-glucosamine biosynthesis (nucleotide-sugar biosynthesis) in Brucella abortus (strain 2308).
